Pathway figure: Metabolic pathway of PHEN in the white-rot fungus P
Paper: Phenanthrene degradation by a flavoprotein monooxygenase from Phanerodontia chrysosporium. Mika Hayasaka, et al. Appl Environ Microbiol. 2025 Mar;91(3). PMC11921375, F8
Candidate Homo sapiens genes, from OCR of the figure and alias matching: CYP2B6, SMG1, CAT, CRAT, GLYAT, CISH

Caption: Metabolic pathway of PHEN in the white-rot fungus P. chrysosporium. Dotted arrows indicate the estimated reactions; solid arrows indicate the reactions of the identified enzymes: cytochrome P450 monooxygenases (Pc-Pah4 and Pc-Pah6), LiP, MnP, flavoprotein monooxygenase 11 from P. chrysosporium (FPMO11), and intradiol dioxygenases from P. chrysosporium (IDD1 and IDD2)
